Biotin biosynthesis in Shewanella sp. (strain ANA-3)

Class: Cofactor biosynthesis

Sub-pathway: biotin from 7,8-diaminononanoate
Step 2 of 2: Biotin synthase, gene bioB (Shewana3_2519), UniProt A0KY79, EC 2.8.1.6
  (4R,5S)-dethiobiotin + (sulfur carrier)-SH + 2 reduced [2Fe-2S]-[ferredoxin] + 2 S-adenosyl-L-methionine = (sulfur carrier)-H + biotin + 2 5'-deoxyadenosine + 2 L-methionine + 2 oxidized [2Fe-2S]-[ferredoxin] [RHEA:22060]
  Cofactors: [4Fe-4S] cluster, [2Fe-2S] cluster
  Function: Catalyzes the conversion of dethiobiotin (DTB) to biotin by the insertion of a sulfur atom into dethiobiotin via a radical-based mechanism.
  Evidence for the pathway: by sequence model
